Reaction: NADH + 2-Oxo-carboxylates = (S)-2-Hydroxyacid + NAD(+)
Not balanced or not checked.

The same reaction in each source database:
- ModelSEED: NAD + (S)-2-Hydroxyacid = NADH + H+ + 2-Oxo-carboxylates

Names: L-2-hydroxycarboxylate dehydrogenase (NAD(+))
EC numbers: 1.1.1.337 (L-2-hydroxycarboxylate dehydrogenase (NAD(+)))
Source identifiers: ModelSEED rxn45114
MetaNetX MNXR186116
